Pathway figure: Ras-dependent versus Ras-independent extracellular signal-regulated kinase (ERK) signaling
Paper: Ras and extracellular signal-regulated kinase signaling in thymocytes and T cells. Robert L. Kortum, et al. Trends Immunol. ;34(6):10.1016/j.it.2013.02.004. PMC3856398, F3
Candidate Homo sapiens genes, from OCR of the figure and alias matching: LAT, LCK, RASGRP1, PAK1

Caption: Ras-dependent versus Ras-independent extracellular signal-regulated kinase (ERK) signaling. In peripheral T lymphocytes, two molecular complexes, both of which are capable of signaling to the Raf–MAPK/ERK kinase (MEK)–ERK kinase cascade, compete for phospholipase C (PLC)-γ1 binding. Association of PLC-γ1 with linker for activation of T cells (LAT) promotes canonical T cell receptor (TCR) signaling () and activation of the Raf–MEK–ERK kinase cascade via Ras. This pathway requires PLC-γ1 catalytic activity (red). By contrast, association of PLC-γ1 with the adapter B cell lymphocyte adaptor molecule of 32 kDa (Bam32) and the kinase p21-activated kinase 1 (PAK1) causes dissociation of PAK1 dimers promoting PAK1 activation. PAK1 can then signal to the Raf–MEK–ERK kinase cascade by phosphorylating both Raf and MEK. In this alternative pathway, PLC-γ1 is catalytically inactive (blue) and instead acts as a scaffold to dissociate pre-existing PAK1 dimers. Normally, both pathways act together to promote ERK activation, as MEK1 phosphorylation on S298 (by PAK1) potently enhances its phosphorylation on S217/S221 by Raf. Changes in the balance between expression of the adapters LAT and Bam32 can sequester PLC-γ1 and alter the relative activities of these two pathways. These two PLC-γ1-dependent pathways are likely to be responsible for the majority of TCR-dependent ERK activation, although LAT–son of sevenless (Sos) and lymphocyte-specific protein tyrosine kinase (Lck)–protein kinase C (PKC)θ–Ras guanine nucleotide-releasing protein 1 (RasGRP1) pathways also contribute to TCR-dependent ERK signaling.
